Prickle1 mouse PMID:21276947
Organism: Mus musculus
Type: Gene Ontology causal activity model

Activities:
1. activity of Prickle1 [PMID 21276947]
   part of: response to xenobiotic stimulus [PMID 21276947]

2. activity of Prickle1 [PMID 21276947]
   part of: response to electrical stimulus [PMID 21276947]

3. activity of Prickle2 [PMID 21276947]
   part of: response to electrical stimulus [PMID 21276947]

Gene products: Prickle1, Prickle2